Relations of Homo sapiens NDUFA13 in Comparative Toxicogenomics Database, through Pathway Commons
This database curates links between chemicals and genes. Its gene-to-gene pairs are inferred by rule, often only because both genes are linked to the same chemical, so the cited papers may not show a direct effect.

NDUFA13 changes the state of STAT3 [PMID 25351437].
NDUFA13 has its expression controlled by IFNB1 [PMID 16826196]; PON1 [PMID 21673326].
NDUFA13 has its state changed by AQP7 [PMID 11972053, 32406909]; AQP9 [PMID 11972053, 19341753, 32406909]; AS3MT [PMID 28537708, 32406909]; CTSL [PMID 23968587, 32406909]; GSTO1 [PMID 16930657, 32406909]; PNP [PMID 12928150, 19248796, 32406909]; SLCO1B1 [PMID 16479312, 32406909].
NDUFA13 is affected by 17beta-estradiol [PMID 23373633]; 4,4'-sulfonyldiphenol [PMID 34186270]; Resveratrol [PMID 23891692, 25351437]; all-trans-retinoic acid [PMID 16826196]; aristolochic acid A [PMID 33212167]; arsenite(3-) [PMID 32406909]; atrazine [PMID 22378314]; azoxystrobin [PMID 33512557]; benzo[a]pyrene [PMID 27901495]; benzo[a]pyrene diol epoxide I [PMID 19150397]; bisphenol A [PMID 21786754, 25181051, 30903817, 34186270, 37567409]; cadmium atom [PMID 35301059]; cobalt dichloride [PMID 19376846]; dicrotophos [PMID 28302478]; diuron [PMID 35967413]; doxorubicin [PMID 29803840]; hydralazine [PMID 17183730]; ivermectin [PMID 32959892]; ozone [PMID 35430440]; perfluorooctanoic acid [PMID 26879310]; pyrimidifen [PMID 33512557]; rotenone [PMID 33512557]; sodium arsenite [PMID 27908234]; temozolomide [PMID 31758290]; thapsigargin [PMID 22378314].
NDUFA13 is affected by tunicamycin [PMID 22378314]; valproic acid [PMID 17183730, 29154799].
NDUFA13 is in a complex with G3BP1.